SynGO synapse annotation of Lrfn2
GO-CAM causal activity model. Organism: Mus musculus.
Rationale: Fig 2A-B: Immunocytochemical study demonstrates colocalization (~90%) of endogenous SALM1 (green) with postsynaptic excitatory synapse marker Homer (red). FigC: Higher magnification indicates SALM1 puncta partially overlapping with postsynaptic Homer puncta. Fig D-E: Electron micrographs showing subsynaptic localization of endogenous SALM1 in mouse hippocampal brain slices. SALM1 immunogold particles are detected in postsynapses (indicated by cyan and blue arrows) and were less abundantly detected in postsynaptic terminals (~40%).. Experimental description: Wild-type E18 mouse embryos were obtained by cesarean section of pregnant female C57/Bl6 mice.
Gene products: Lrfn2

Annotated activities:
1. activity of Lrfn2 [PMID 31368584]
   occurs in: postsynapse (part of hippocampal formation) [PMID 31368584]